GPS1: innate immunity interactions
Curated in InnateDB. Organism: Homo sapiens.

- NEDD8 physically associates with GPS1 (COPS1) (physical association). anti tag coimmunoprecipitation, epithelial cell, embryonic kidney cell line, PMID 21145461